Relations of Homo sapiens CYP51A1P2 in Comparative Toxicogenomics Database, through Pathway Commons

CYP51A1P2 is affected by cadmium dichloride [PMID 26472689]; isotretinoin [PMID 20436886].